prolinedithiocarbamate
organism not stated, Comparative Toxicogenomics Database, MeSH C066229

Interactions in context:
- prolinedithiocarbamate inhibits the reaction [AGT protein modified form results in increased activity of RELA protein] (PMID 18660453)
- prolinedithiocarbamate inhibits the reaction [EDN1 protein results in increased activity of RELA protein] (PMID 18660453)
- prolinedithiocarbamate inhibits the reaction [TNF protein results in increased activity of and results in increased phosphorylation of RELA protein] (PMID 22285267)

Effects on cell and tissue processes:
- prolinedithiocarbamate affects negative regulation of NF-kappaB transcription factor activity (PMID 23831309)
